A KEGG ortholog group

## Pathways
Viral genome structure (map03230)
Human T-cell leukemia virus 1 infection (map05166)

## Functional classification
KEGG Orthology (KO) > Brite Hierarchies > Viral protein families > Viral proteins
Viral proteins > ssRNA-RT viruses > Human T-cell leukemia virus

Name of this ortholog: HTLV-1 matrix protein
KEGG ortholog K25051
Symbol: MA

## References
Hemonnot B et al. Phosphorylation of the HTLV-1 matrix L-domain-containing protein by virus-associated ERK-2 kinase. Virology 349:430-9 (2006) PMID:16635502
